Kinetic measurements of one enzymatic reaction
Escherichia coli: 8-oxo-dGTP diphosphatase (EC 3.6.1.55), mutT (P08337). Source: Multiple enzyme activities of Escherichia coli MutT protein for sanitization of DNA and RNA precursor pools (PMID 15850400).
  - forward direction; cofactor Mg2+; rate law Michaelis-Menten; recombinant; pH 8, 30 °C; concentration(dCDP) 0.0001 to 0.005 M, concentration(Mg2+) 0.008 M, Vmax 9.5e-06 mol s^-1 g^-1, Vmax/Km(dCDP) 0.02 l g^-1 s^-1, Km(dCDP) 0.00047 M

Reaction: H2O + dCDP <-> Phosphate + dCMP (SABIO-RK)